Organism: Bos taurus
Type: enzyme
EC: 3.4.24.-
General function: Involved in DNA binding

Associated metabolites:
Zinc

Protein: Zinc finger RAD18 domain-containing protein C1orf124 homolog (gene SPRTN, UniProt A5D979, BMDBP02526)